BIRC3: innate immunity interactions
Curated in InnateDB. Organism: Homo sapiens.

BCL3 physically associates with BIRC3 promoter (physical association; BIRC3 DNA). chromatin immunoprecipitation assay, lymphocyte, T-lymphocyte cell line, PMID 25089799
RELA physically associates with BIRC3 promoter (physical association; BIRC3 DNA). chromatin immunoprecipitation assay, epithelial cell, medullary breast carcinoma cell, PMID 20102612
RELA physically associates with BIRC3 promoter (physical association; BIRC3 DNA). chromatin immunoprecipitation assay, glioblastoma cell line, PMID 21279667
RXRA physically associates with BIRC3 promoter (physical association; BIRC3 DNA). chromatin immunoprecipitation assay, epithelial cell, medullary breast carcinoma cell, PMID 20102612